Possible Homo sapiens genes, matched automatically to the figure's text: PLG, MMP1, MMP2, MMP3, MMP7, MMP8, MMP9, MMP10, MMP11, MMP12, MMP13, MMP14, MMP15, MMP16, MMP17, MMP19, MMP20, MMP21, MMP23B, MMP24, MMP25, MMP26, MMP27, MMP28, TIMP1, CUX1, HCLS1, TCF3, TNFRSF1B, KHSRP, PSIP1, SIGLEC7, SERPINI1, NTRK1

Caption: The NGF pathway and its dysregulation in Alzheimer’s and Down syndrome pathology. In the healthy brain (left), upon neuronal stimulation, proNGF is secreted into the synaptic cleft along with the zymogens and convertases involved in its maturation and degradation. proNGF is converted to mNGF by plasmin, itself produced from the cleavage of plasminogen by tPA, under the control of neuroserpin. mNGF then dimerizes and binds to p75/TrkA receptor complexes on presynaptic terminals of BFCNs, to be internalized and retrogradely transported to their neuronal soma in the basal forebrain to fulfill its trophic functions. These include the control of the expression of housekeeping proteins, transcription factors, ribosomal proteins, and cytoskeletal proteins responsible for axonal transport. Receptor-unbound mNGF is rapidly degraded by metalloproteinases, produced under the control of TIMP-1. In the brain of individuals with Alzheimer’s pathology (right), including those with Down syndrome, increased neuroserpin and decreased tPA limit the conversion of plasminogen into plasmin. As plasmin is responsible for the maturation of proNGF to mNGF, this results in a build-up of proNGF. In parallel, increased MMP-9 and MMP-3 and decreased TIMP-1, their natural inhibitor, resulted in the excessive degradation of free, receptor-unbound mNGF. This two-pronged attack on the NGF metabolic cascade, driven by AD pathology, leads to a substantial decrease in mNGF bioavailability, and thus a substantial decrease in the trophic support of BFCNs, leading to their atrophy. Arrows indicate the direction of the alterations for each important member of the NGF pathway. Red represents a reduction in the protein levels and green an elevation.
Paper: The Nerve Growth Factor Metabolic Pathway Dysregulation as Cause of Alzheimer’s Cholinergic Atrophy. Sonia Do Carmo, et al. Cells. 2022 Jan;11(1):16. PMC8750266, F1
Pathway figure: Nerve Growth Factor Metabolic Pathway Dysregulation as Cause of Alzheimer’s Cholinergic Atrophy
